Organism: Homo sapiens

Regulation collected from pathway and interaction resources:
NECTIN2 (Nectin-2) acts on [this gene product] [Baccin2019, CellCall, DIP, HINT, HPRD, IntAct, KEGG, LRdb, Lit-BM-17, Wang, connectomeDB2020; PMID 17823505, 22902367, 21982860, 23758976, 33961781, 12011057, 19011627, 26186194, 11544254]
NECTIN1 (Nectin-1) acts on [this gene product] [CellCall, CellPhoneDB, DIP, HINT, HPRD, IntAct, KEGG, LRdb, Lit-BM-17, SPIKE, Wang, Wojtowicz2020, connectomeDB2020; PMID 22902367, 21982860, 33961781, 12011057, 12740392, 26186194, 11544254]
PVR (Poliovirus receptor) acts on [this gene product] [CellPhoneDB, DIP, HINT, HPMR, HPRD, LRdb, SPIKE, Wang, Wojtowicz2020, connectomeDB2020; PMID 22902367, 12759359, 19011627, 16189514, 11544254, 12011057]
AFDN (Afadin) acts on [this gene product] [BioGRID, CellTalkDB, Cellinker, DOMINO, Fantom5, HINT, HPRD, IntAct, KEGG, Lit-BM-17, PDZBase, Ramilowski2015, SPIKE, STRING, Wang, connectomeDB2020, iTALK; PMID 10744716, 25263091, 11024295, 15811349]
[this gene product] ([this gene product]) acts on [this gene product] [Baccin2019, DIP, IntAct, connectomeDB2020; PMID 17823505, 22902367, 11544254]
CADM1 (Cell adhesion molecule 1) acts on [this gene product] [Baccin2019, CellChatDB, CellPhoneDB, ICELLNET, connectomeDB2020; PMID 17823505, 22703826]
CADM3 (Cell adhesion molecule 3) acts on [this gene product] [Baccin2019, CellChatDB, CellPhoneDB, ICELLNET, connectomeDB2020; PMID 17823505, 15741237]
CD34 (Hematopoietic progenitor cell antigen CD34) acts on [this gene product] [Cellinker; PMID 32589946]
GUCY2D (Retinal guanylyl cyclase 1) acts on [this gene product] [Cellinker; PMID 32589946]
E2F4 (Transcription factor E2F4) regulates transcription of [this gene product] [HTRIdb; PMID 17531812]
Binding partners, no direction known: NOTCH2NLA [HuRI, IntAct; PMID 25416956, 31515488]

Intercellular roles and location: adherens junction, adhesion, cell adhesion, cell surface, cell surface ligand, extracellular, intracellular, ligand, plasma membrane, plasma membrane transmembrane, transmembrane, transmembrane predicted

Target: NECTIN3
Identifier: Q9NQS3
Protein name: Nectin-3